MNXR114920: 8-dimethylallylnaringenin 2'-hydroxylase

Reaction: leachianone G (MNXM2250) + an oxidized flavin (MNXM729100) + H2O (WATER) = a reduced flavin (MNXM728238) + sophoraflavanone B (MNXM732931) + O2 (MNXM735438)
Not balanced or not checked.
Compounds:
- leachianone G (MNXM2250; chebi:50208), C20H20O6, charge 0, SMILES CC(C)=CCC1=C2O[C@H](C3=CC=C(O)C=C3O)CC(=O)C2=C(O)C=C1O
- an oxidized flavin (MNXM729100; chebi:60531), C12H8N4O2*, charge -1, SMILES [*]N1C2=CC(C)=C(C)C=C2N=C2C(=O)[N-]C(=O)N=C21
- H2O (WATER; mnx:WATER), H2O, charge 0, SMILES [H]O[H]
- a reduced flavin (MNXM728238; chebi:62787), C12H11N4O2*, charge 0, SMILES [*]N1C2=CC(C)=C(C)C=C2NC2=C1NC(=O)NC2=O
- sophoraflavanone B (MNXM732931; chebi:50207), C20H20O5, charge 0, SMILES CC(C)=CCC1=C2O[C@H](C3=CC=C(O)C=C3)CC(=O)C2=C(O)C=C1O
- O2 (MNXM735438; chebi:15379), O2, charge 0, SMILES O=O
EC numbers: 1.14.14.142 (8-dimethylallylnaringenin 2'-hydroxylase)

The same reaction in each source database:
- MetaCyc 1.14.13.103-RXN: sophoraflavanone B + a reduced [NADPH-hemoprotein reductase] + dioxygen => leachianone G + an oxidized [NADPH-hemoprotein reductase] + H2O + H+
